EC 2.4.1.216: trehalose 6-phosphate phosphorylase

Reaction catalysed:
- alpha,alpha-trehalose 6-phosphate + phosphate = beta-D-glucose 1-phosphate + D-glucose 6-phosphate
Other names: trehalose 6-phosphate:phosphate beta-D-glucosyltransferase
Comments:
- The enzyme from Lactococcus lactis is specific for trehalose 6-phosphate.
- Differs from EC 2.4.1.64 in that trehalose is not a substrate.
Class: Transferases (EC 2.-.-.-) > Glycosyltransferases (EC 2.4.-.-) > Hexosyltransferases (EC 2.4.1.-)
Rhea reactions: alpha,alpha-trehalose 6-phosphate + phosphate = beta-D-glucose 1-phosphate + D-glucose 6-phosphate (RHEA:20864)

Swiss-Prot proteins (1 in 1 organisms):
- Lactococcus lactis subsp. lactis (strain IL1403) (Streptococcus lactis): trePP (Q9CID5)
